MNXR149765: MNXR26399

Reaction: CO2 + 2 a reduced ferredoxin [iron-sulfur] cluster + 2 H(+) = 2 an oxidized ferredoxin [iron-sulfur] cluster + CO + H2O
Mass and charge balanced.
Compounds:
- CO2 (MNXM13; chebi:16526), CO2, charge 0, SMILES O=C=O
- a reduced ferredoxin [iron-sulfur] cluster (MNXM169; metacycM:Reduced-ferredoxins), Fe2S2*8, charge 1, SMILES [*][*][Fe+2]1([*][*])[S-2][Fe+3]([*][*])([*][*])[S-2]1
- H(+) (MNXM1; mnx:PROTON), H, charge 1, SMILES [H+]
- an oxidized ferredoxin [iron-sulfur] cluster (MNXM178; metacycM:Oxidized-ferredoxins), Fe2S2*8, charge 2, SMILES [*][*][Fe+3]1([*][*])[S-2][Fe+3]([*][*])([*][*])[S-2]1
- CO (MNXM726637; chebi:17245), CO, charge 0, SMILES [C-]#[O+]
- H2O (WATER; mnx:WATER), H2O, charge 0, SMILES [H]O[H]
EC numbers: 1.2.7.4 (anaerobic carbon-monoxide dehydrogenase)

The same reaction in each source database:
- BiGG COCO2 (MNXR26399): CO2 CO2 + 2 H+ + 2 Reduced ferredoxin = H2O H2O + 2 Oxidized ferredoxin + Carbon monoxide
- KEGG R07157 (carbon-monoxide,water:ferredoxin oxidoreductase): CO + H2O + 2 Oxidized ferredoxin <=> CO2 + 2 Reduced ferredoxin + 2 H+
- MetaCyc 1.2.7.4-RXN: carbon monoxide + H2O + 2 an oxidized ferredoxin [iron-sulfur] cluster <=> CO2 + 2 a reduced ferredoxin [iron-sulfur] cluster + 2 H+
